Reaction: N6-dimethylallyladenine:(acceptor) oxidoreductase
KEGG reaction R05708

## Equation
N6-(Delta2-Isopentenyl)-adenine + H2O + Acceptor <=> Adenine + 3-Methyl-2-butenal + Reduced acceptor

## Compounds
- H2O (C00001, H2O)
- Acceptor (C00028)
- Reduced acceptor (C00030)
- Adenine (C00147, C5H5N5)
- N6-(Delta2-Isopentenyl)-adenine (C04083, C10H13N5)
- 3-Methyl-2-butenal (C07330, C5H8O)

## Substrate-product pairs
- Adenine / N6-(Delta2-Isopentenyl)-adenine (RC00121)
- N6-(Delta2-Isopentenyl)-adenine / 3-Methyl-2-butenal (RC01455)

## Pathways
- Zeatin biosynthesis (map00908)
- Biosynthesis of secondary metabolites (map01110)

## Enzymes
- cytokinin dehydrogenase (EC 1.5.99.12)

## Orthologs
- cytokinin dehydrogenase (CKX, K00279): Arabidopsis CKX5, CKX2, CKX1, CKX6, CKX4, CKX7, CKX3

## Cross-references
- RHEA: 13628
